Reaction: dodecanoate (MNXM402) + 2-dodecanoyl-sn-glycerol 3-phosphate (MNXM5461) = 1,2-didodecanoyl-sn-glycerol 3-phosphate (MNXM90509) + H2O (WATER)
Not balanced or not checked.
Compounds:
- dodecanoate (MNXM402; chebi:18262), C12H23O2, charge -1, SMILES CCCCCCCCCCCC(=O)[O-]
- 2-dodecanoyl-sn-glycerol 3-phosphate (MNXM5461; biggM:2ddecg3p)
- 1,2-didodecanoyl-sn-glycerol 3-phosphate (MNXM90509; biggM:pa120), C27H52O8P, charge -1, SMILES CCCCCCCCCCCC(=O)OCC(COP(=O)([O-])O)OC(=O)CCCCCCCCCCC
- H2O (WATER; mnx:WATER), H2O, charge 0, SMILES [H]O[H]

The same reaction in each source database:
- BiGG: 2-dodecanoyl-sn-glycerol 3-phosphate + Dodecanoate (n-C12:0) = H2O H2O + 1,2-didodecanoyl-sn-glycerol 3-phosphate
- ModelSEED: H2O + 1,2-didodecanoyl-sn-glycerol 3-phosphate = H+ + ddca + 2-dodecanoyl-sn-glycerol 3-phosphate

Names: Phospholipase A1 (phosphatidate, n-C12:0) (periplasm); PLIPA1A120pp; Phospholipase A1 (phosphatidate, n-C12:0); phospholipase A1
EC numbers: 3.1.1.32 (phospholipase A1)
Source identifiers: BiGG PLIPA1A120pp, ModelSEED rxn09123
MetaNetX MNXR102967
